SIW14 (SGD:S000004977)
GO-CAM causal activity model. Organism: Saccharomyces cerevisiae S288C.

Annotated activities:
- SIW14 has inositol-1,5-bisdiphosphate-2,3,4,6-tetrakisphosphate 5-diphosphatase activity [direct assay: PMID 29540476]
- SIW14 has inositol-5-diphosphate-1,2,3,4,6-pentakisphosphate diphosphatase activity [direct assay: PMID 26828065]
- SIW14 has inositol-5-diphosphate-1,3,4,6-tetrakisphosphate diphosphatase activity [direct assay: PMID 29540476]
- SIW14 acts in actin filament organization [mutant phenotype: PMID 15020461]
Other statements:
- SIW14 (located in cytoplasm) [high throughput direct assay: PMID 14562095]
- SIW14 (located in cytosol) [high throughput direct assay: PMID 26928762]